microRNA: hsa-miR-874-3p
Species: Homo sapiens
Database: DIANA-TarBase

Experimentally supported targets (105):
- APIP (APAF1 interacting protein)
- FOXN3 (forkhead box N3)
- CDCP1 (CUB domain containing protein 1)
- AGFG1 (ArfGAP with FG repeats 1)
- SOD1 (superoxide dismutase 1)
- PPP4R3A (protein phosphatase 4 regulatory subunit 3A)
- HSPA1L (heat shock protein family A (Hsp70) member 1 like)
- ARID2 (AT-rich interaction domain 2)
- PHLDA1 (pleckstrin homology like domain family A member 1)
- ERC1 (ELKS/RAB6-interacting/CAST family member 1)
- SEMA7A (semaphorin 7A (JohnMiltonHagen blood group))
- KLF6 (KLF transcription factor 6)
- BRAF (B-Raf proto-oncogene, serine/threonine kinase)
- FOXO3 (forkhead box O3)
- CNOT12 (CCR4-NOT transcription complex subunit 12)
- MAT2A (methionine adenosyltransferase 2A)
- PRPF8 (pre-mRNA processing factor 8)
- RIF1 (replication timing regulatory factor 1)
- SLMAP (sarcolemma associated protein)
- ANXA2 (annexin A2)
- COL4A1 (collagen type IV alpha 1 chain)
- KDM2A (lysine demethylase 2A)
- BICC1 (BicC family RNA binding protein 1)
- ATL3 (atlastin GTPase 3)
- SEMA4C (semaphorin 4C)
- UBE2M (ubiquitin conjugating enzyme E2 M)
- SUMF2 (sulfatase modifying factor 2)
- H4C8 (H4 clustered histone 8)
- CHD4 (chromodomain helicase DNA binding protein 4)
- ZNF551 (zinc finger protein 551)
- FBXO41 (F-box protein 41)
- MPP3 (MAGUK p55 scaffold protein 3)
- TCF25 (TCF25 ribosome quality control complex subunit)
- DDX41 (DEAD-box helicase 41)
- LLGL2 (LLGL scribble cell polarity complex component 2)
- SPATS2L (spermatogenesis associated serine rich 2 like)
- CMBL (carboxymethylenebutenolidase homolog)
- RPGR (retinitis pigmentosa GTPase regulator)
- NIN (ninein)
- PLEC (plectin)
- MKI67 (marker of proliferation Ki-67)
- ENTREP3 (endosomal transmembrane epsin interactor 3)
- CALM3 (calmodulin 3)
- RAD1 (RAD1 checkpoint DNA exonuclease)
- DDIT4 (DNA damage inducible transcript 4)
- ZNF718 (zinc finger protein 718)
- AKAP13 (A-kinase anchoring protein 13)
- DROSHA (drosha ribonuclease III)
- PLEKHG3 (pleckstrin homology and RhoGEF domain containing G3)
- NUBP1 (NUBP iron-sulfur cluster assembly factor 1, cytosolic)
- LPAR5 (lysophosphatidic acid receptor 5)
- CITED2 (Cbp/p300 interacting transactivator with ED-rich tail 2)
- CSK (C-terminal Src kinase)
- ABAT (4-aminobutyrate aminotransferase)
- TP53I11 (tumor protein p53 inducible protein 11)
- PPP2R2A (protein phosphatase 2 regulatory subunit Balpha)
- PDS5A (PDS5 cohesin associated factor A)
- WARS1 (tryptophanyl-tRNA synthetase 1)
- ATXN1 (ataxin 1)
- MSN (moesin)
- ZNF195 (zinc finger protein 195)
- HNRNPH1 (heterogeneous nuclear ribonucleoprotein H1)
- SRCAP (Snf2 related CREBBP activator protein)
- RICTOR (RPTOR independent companion of MTOR complex 2)
- INO80D (INO80 complex subunit D)
- HNRNPA2B1 (heterogeneous nuclear ribonucleoprotein A2/B1)
- GPR176 (G protein-coupled receptor 176)
- ZNF282 (zinc finger protein 282)
- OSER1 (oxidative stress responsive serine rich 1)
- RP5-850E9.3
- TMEM127 (transmembrane protein 127)
- GSTO1 (glutathione S-transferase omega 1)
- MINDY1 (MINDY lysine 48 deubiquitinase 1)
- NUFIP2 (nuclear FMR1 interacting protein 2)
- YKT6 (YKT6 vesicular SNARE protein)
- PTGFRN (prostaglandin F2 receptor inhibitor)
- IQGAP1 (IQ motif containing GTPase activating protein 1)
- ECM1 (extracellular matrix protein 1)
- VIM (vimentin)
- DCUN1D3 (defective in cullin neddylation 1 domain containing 3)
- MYLIP (myosin regulatory light chain interacting protein)
- NDUFV3 (NADH:ubiquinone oxidoreductase subunit V3)
- CAB39 (calcium binding protein 39)
- RAB11A (RAB11A, member RAS oncogene family)
- SMG5 (SMG5 nonsense mediated mRNA decay factor)
- TMEM237 (transmembrane protein 237)
- KMT2D (lysine methyltransferase 2D)
- LNPEP (leucyl and cystinyl aminopeptidase)
- ZBTB38 (zinc finger and BTB domain containing 38)
- SLC39A14 (solute carrier family 39 member 14)
- PRKAR1A (protein kinase cAMP-dependent type I regulatory subunit alpha)
- HSPA2 (heat shock protein family A (Hsp70) member 2)
- CSNK1E (casein kinase 1 epsilon)
- PRSS8 (serine protease 8)
- PRKX (protein kinase cAMP-dependent X-linked catalytic subunit)
- RPL26 (ribosomal protein L26)
- MTF2 (metal response element binding transcription factor 2)
- GSK3B (glycogen synthase kinase 3 beta)
- WDR46 (WD repeat domain 46)
- GPR180 (G protein-coupled receptor 180)
- PKM (pyruvate kinase M1/2)
- TUBA1C (tubulin alpha 1c)
- P4HB (prolyl 4-hydroxylase subunit beta)
- PHF10 (PHD finger protein 10)
- ZNF281 (zinc finger protein 281)
